Organism: Kyrpidia tusciae (strain DSM 2912 / NBRC 15312 / T2) (Bacillus tusciae)

Sub-pathway: protein N(6)-(lipoyl)lysine from octanoyl-[acyl-carrier-protein]
Member: Octanoyl-[GcvH]:protein N-octanoyltransferase, gene lipL (Btus_0765), UniProt D5WVB5, EC 2.3.1.204
  N(6)-octanoyl-L-lysyl-[glycine-cleavage complex H protein] + L-lysyl-[lipoyl-carrier protein] = N(6)-octanoyl-L-lysyl-[lipoyl-carrier protein] + L-lysyl-[glycine-cleavage complex H protein] [RHEA:20213]
  Function: Catalyzes the amidotransfer (transamidation) of the octanoyl moiety from octanoyl-GcvH to the lipoyl domain of the E2 subunit of lipoate-dependent enzymes.
  Evidence for the pathway: by sequence model
Member: Octanoyltransferase LipM, gene lipM (Btus_1765), UniProt D5WQ56, EC 2.3.1.181
  octanoyl-[ACP] + L-lysyl-[protein] = N(6)-octanoyl-L-lysyl-[protein] + holo-[ACP] + H(+) [RHEA:17665]
  Evidence for the pathway: by sequence model

Pathway: protein lipoylation via endogenous pathway (protein modification) in Kyrpidia tusciae (strain DSM 2912 / NBRC 15312 / T2) (Bacillus tusciae).
